LMO4: innate immunity interactions
Curated in InnateDB. Organism: Homo sapiens.

AES interacts with LMO4 (physical association). two hybrid, PMID 25416956